G cgb00460 in Corynebacterium glutamicum ATCC 13032
Subsystem of iCBG21FR (BioModels MODEL2102050001), a genome-scale metabolic model of Corynebacterium glutamicum ATCC 13032. It holds 2 reactions and 2 genes.

1. L-asparaginase (ASNN), EC 3.5.1.38, 3.5.1.1, 3.5.5.4
   H2O + L-Asparagine → Ammonium + L-Aspartate  (cytosol)
   Genes: lcl_NC_006958_1_prot_WP_003860401_1_2035

2. Glycine hydroxymethyltransferase, reversible (GHMT2r), EC 2.1.2.1
   5,6,7,8-Tetrahydrofolate + L-Serine ⇌ 5,10-Methylenetetrahydrofolate + Glycine + H2O  (cytosol)
   Genes: lcl_NC_006958_1_prot_WP_003856790_1_966